Role and impact of the IL-6 mediated JAK2-STAT1/3 signaling pathway in the pathogenesis of gout
The role and impact of the IL-6 mediated JAK2-STAT1/3 signaling pathway in the pathogenesis of gout. Zeng Zhang, et al. Front Pharmacol. 2025;16(NA). PMC11959054, F7

Schematic representation of the mechanism by which the IL-6-mediated JAK2-STAT1/3 signalling pathway affects gout

Automatic matches of the figure's words to Homo sapiens gene names (unchecked): SOCS1, SOCS3, JAK2, MYD88, STAT3, STAT1
